# Mucopolysaccharidosis type IX
KEGG disease H00133
Also called: Hyaluronidase deficiency
Category: Inherited metabolic disorder, Lysosomal disease

Mucopolysaccharidosis type IX (MPS9) is a very rare autosomal recessive lysosomal storage disorder caused by deficient activity of lysosomal hyaluronidase.

Genes:
- (MPS9) HYAL1 (hyaluronidase 1)

Pathways:
- Glycosaminoglycan degradation (hsa00531)
- Lysosome (hsa04142)

Networks:
- Glycosaminoglycan degradation (nt06012)

Parent group:
- Mucopolysaccharidosis
- Lysosomal storage disease

Classification:
- Human diseases in ICD-11 classification > 05 Endocrine, nutritional or metabolic diseases > Metabolic disorders > Inborn errors of metabolism > 5C56  Lysosomal diseases
- Pathway-based classification of diseases > Glycan/glycoprotein metabolism > nt06012  Glycosaminoglycan degradation

Cross-references:
- ICD-11: 5C56.3Y
- MeSH: C563209
- OMIM: 601492

References:
- Martin DC et al. A mouse model of human mucopolysaccharidosis IX exhibits osteoarthritis. Hum Mol Genet 17:1904-15 (2008) doi:10.1093/hmg/ddn088
- Triggs-Raine B et al. Mutations in HYAL1, a member of a tandemly distributed multigene family encoding disparate hyaluronidase activities, cause a newly described lysosomal disorder, mucopolysaccharidosis IX. Proc Natl Acad Sci U S A 96:6296-300 (1999) PMID:10339581 [MPS9]
